Design and preparation of Qu-CDs for the treatment of burn wound healing
Dual-Action flavonol carbonized polymer dots spray: Accelerating burn wound recovery through immune responses modulation and EMT induction. Liuyi Du, et al. Mater Today Bio. 2025 Apr;31(NA). PMC11872610, F1

Schematic illustration of design and preparation of Qu-CDs for the treatment of burn wound healing. (a) Qu-CDs can accelerate the transition of wounds to the repair phase by modulating immune responses, and reinforce wound re-epithelialization by actively inducing the EMT phenotype via the smad1/5 signaling pathway, ultimately facilitating the reconstruction of the normal epidermal barrier and achieving rapid wound closure. (b) Typical TEM images of Qu-CDs

Candidate Homo sapiens genes, from OCR of the figure and alias matching: CDH1, SMAD5, SMAD1, ARG1, ID2, ID4, ID1, ID3, CDH2, SAMD9L
